Relations of Homo sapiens SLC26A4 in Comparative Toxicogenomics Database, through Pathway Commons

SLC26A4 is affected by 2-palmitoylglycerol [PMID 37199045]; aflatoxin B1 [PMID 27153756]; amiodarone [PMID 18020914]; benzo[a]pyrene [PMID 25908611, 27901495, 30453624]; bisphenol F [PMID 31601247]; butanal [PMID 26079696]; cadmium atom [PMID 35301059]; ceric oxide [PMID 29792201]; fulvestrant [PMID 31601247]; nickel atom [PMID 24768652, 25583101]; paracetamol [PMID 26690555, 29067470]; phenobarbital [PMID 19084549]; rifampicin [PMID 27199754].